EC 2.4.1.161: oligosaccharide 4-alpha-D-glucosyltransferase

Reaction catalysed:
- Transfers the non-reducing terminal alpha-D-glucose residue from a (1->4)-alpha-D-glucan to the 4-position of a free glucose or of a glucosyl residue at the non-reducing terminus of a (1->4)-alpha-D-glucan, thus bringing about the rearrangement of oligosaccharides
Other names: alpha-1,4-transglucosylase; amylase III
Comments:
- The enzyme acts on amylose, amylopectin, glycogen and maltooligosaccharides.
- No detectable free glucose is formed, indicating the enzyme does not act as a hydrolase.
- The enzyme from the bacterium Cellvibrio japonicus has the highest activity with maltotriose as a donor, and also accepts maltose, while the enzyme from amoeba does not accept maltose.
- Oligosaccharides with 1->6 linkages cannot function as donors, but can act as acceptors.
- Unlike EC 2.4.1.25, this enzyme can transfer only a single glucosyl residue.
Class: Transferases (EC 2.-.-.-) > Glycosyltransferases (EC 2.4.-.-) > Hexosyltransferases (EC 2.4.1.-)

Swiss-Prot proteins (1 in 1 organisms):
- Cellvibrio japonicus (strain Ueda107) (Pseudomonas fluorescens subsp. cellulosa): agd31B (B3PEE6)
